pronamide
Rattus norvegicus, Comparative Toxicogenomics Database, MeSH C001059

Pronamide results in increased expression of mRNA:
- Cyp2b1, Cyp4a1 (PMID 25846364)

Pronamide results in increased secretion of protein:
- Lhb (PMID 25846364)

Effects on cell and tissue processes:
- pronamide affects adult feeding behavior (PMID 33217531)
- pronamide results in increased androgen metabolic process, in Microsomes, Liver (PMID 25846364)
- [pronamide results in increased androgen metabolic process] which results in increased hydroxylation of Testosterone, in Microsomes, Liver (PMID 25846364)
- [[pronamide results in increased androgen metabolic process] which results in increased hydroxylation of Testosterone] which results in increased chemical synthesis of 16-hydroxytestosterone, in Microsomes, Liver (PMID 25846364)
- [[pronamide results in increased androgen metabolic process] which results in increased hydroxylation of Testosterone] which results in increased chemical synthesis of 6 beta-hydroxytestosterone, in Microsomes, Liver (PMID 25846364)
- pronamide results in increased organ growth, in Liver (PMID 25846364)
- pronamide results in increased positive regulation of cell population proliferation, in Leydig Cells (PMID 25846364)
- pronamide results in increased positive regulation of estrogen secretion, in Serum (PMID 25846364)
- [pronamide results in increased positive regulation of estrogen secretion] which results in increased secretion of Estradiol, in Serum (PMID 25846364)
- [pronamide results in increased positive regulation of estrogen secretion] which results in increased secretion of Estrone, in Serum (PMID 25846364)
